Pathway figure: Schematic presentation of the mechanism for shell biomineralization mediated by the TGFB/BMP signaling pathway in molluscs
Paper: The receptor genes PfBMPR1B and PfBAMBI are involved in regulating shell biomineralization in the pearl oyster Pinctada fucata. Shiguo Li, et al. Sci Rep. 2017;7:9219. PMC5569090, Figure 11
Automatic matches of the figure's words to Homo sapiens gene names (unchecked): BMPR1B, BAMBI, BMPR2, SMAD5, SMAD1, SMAD4

Caption: Schematic presentation of the mechanism for shell biomineralization mediated by the TGFβ/BMP signaling pathway in molluscs. In the mantle, the ligand Bmp2 or Bmp7 binds to the complex of type I receptor Bmpr1b and type II receptor Bmpr2. Bmpr1b is phosphorylated by the constitutively active Bmpr2 kinase and thereby recruits a cytoplasmic Smad1/5/8 (R-Smad), which is then phosphorylated by activated Bmpr1b. Smad1/5/8 may dissociate from the receptors to form a heteromeric complex with Smad4 (Co-Smad). The Smad complex is transported into the nucleus, where it regulates the expression of specific matrix protein (MP) genes alone or by binding certain transcription factors (either corepressors or coactivators). The MPs may be synthesized through conventional ways throughout the endoplasmic reticulum (ER) and Golgi apparatus (GA) and secreted out of the mantle cells. Finally, the MPs arrive at the mineralization site on the surface of the shell, and the MPs with different functions regulate the formation of the nacreous layer (NL) and prismatic layer (PL). Bambi is a negative regulator and competitively binds to the ligands and Bmpr2, which cannot trigger the phosphorylation of Smad1/5/8, inhibiting the signal transduction in this pathway. The green arrows indicate known pathways, and the gray dotted arrows indicate potential pathways. The red dotted circle indicates the interactions of Bambi, Bmpr2 and Bmpr1b. NP: Nuclear pore. MC: Membrane channel.
